Escherichia coli str. B substr. BL21(DE3) (BioModels MODEL2408040002): Biosynthesis of unsaturated fatty acids
Organism: Escherichia coli
3 reactions and 3 genes.
The model assigns no subsystems; reactions are grouped by the KEGG pathway of their KEGG reaction, so a group may be only a fragment of its pathway.

reaction | equation | compartment | EC | gene rule | PMID
Fatty-acid-CoA thioesterase (hexadecanoate) | H2O + Palmitoyl-CoA (n-C16:0CoA) -> CoA + H+ + Hexadecanoate (n-C16:0) | cytosol | 3.1.2.2, 3.1.2.22 | tesB | -
Fatty-acid-CoA thioesterase (octadecanoate) | H2O + Stearoyl-CoA (n-C18:0CoA) -> CoA + H+ + Octadecanoate (n-C18:0) | cytosol | 3.1.2.2 | tesB | -
3-hydroxyacyl-[acyl-carrier-protein] dehydratase (n-C18:0) | (R)-3-Hydroxyoctadecanoyl-[acyl-carrier protein] -> H2O + Trans-octadec-2-enoyl-[acyl-carrier protein] | cytosol | 2.3.1.-, 4.2.1.-, 4.2.1.61 | fabA or fabZ | -

Genes: tesB, fabA, fabZ